Text mining of the figure suggests these Homo sapiens genes: SMAD3, SMAD4, TAB1

Caption: Signaling by TGF-β family members through the Smad-dependent and Smad-independent pathways: TGF-β induces its response by multimerization of TGF-β receptor II (TβRII) and TGF-β receptor I (TβRI). Both the receptors have the same overall domain structure—an extracellular cysteine rich domain (ED), a single transmembrane helix and an intracellular serine-threonine kinase domain (KD). TGβRII activates TβR1 by transphosphorylation of its glycine- and serine-rich (GS) domains. The Smad-dependent signaling is initiated by the binding of the Mad homology (MH) 2 domain of R-Smad to an adaptor protein (SARA). Eventually R-Smad dissociates from TβRI and oligomerizes with Smad 4 to form a heterodimeric complex which translocates into the nucleus thereby regulating the cellular response. The Smad-independent signaling is initiated by activation of the mitogen-activated protein kinase (MAPK) pathways—the p38 MAPK, c-Jun amino terminal kinase (JNK) and p44/42 or the extracellular regulated kinase (ERK)1/2. The MAPK pathways may or may not be regulated by the binding of MAPK kinase kinase (MAPKKK), TGF-β-associated kinase (TAK) 1 with TAK1-binding protein (TAB) 1 leading to the activation of transcription factors—ATF, cJun and STAT proteins. Depending upon the type of TGF-β signaling pathway initiated, the cell is directed to undergo either proliferation or differentiation or apoptosis
Paper: TGF-β signaling and its role in the regulation of hematopoietic stem cells. Anuradha Vaidya, et al. Syst Synth Biol. 2015 Jun;9(1-2):1-10. PMC4427577, F1
Pathway figure: Signaling by TGFB family members through the Smad-dependent and Smad-independent pathways: TGFB induces its response by multimerization of TGFB receptor II (TBRII) and TGFB receptor I (TBRI)
